Etv3: innate immunity interactions
Curated in InnateDB. Organism: Mus musculus.

- Etv3 interacts with Irf8 (physical association; Etv3 dna). chromatin immunoprecipitation array, macrophage, ascites, PMID 21731497
- Myc interacts with Etv3 (physical association; Myc dna). chromatin immunoprecipitation assays, macrophage, PMID 19299558